Strigolactone-mediated axillary bud dormancy and suppression of tillering

Organism: Oryza sativa
Source: Plant Reactome R-OSA-9924511; GO: gravitropism (GO:0009630)

Parent pathway: Shoot gravitropism: development, growth, and architecture of shoot in response to gravity

Tillers are specialized panicle-bearing branches of cereal crops (e.g., rice). The tiller in rice determines plant architecture and grain yield: extreme-spreading plants with prostrate growth occupy too much space, whereas extremely compact rice plants are easily susceptible to diseases. Thus, an optimum tiller angle is a desirable agronomic trait for high-density planting to maximize grain yield (Wang and Li, 2022). Tillers originate from axillary buds that develop at the axil of every leaf. As the seedling develops, the leaf primordium of the mother stem differentiates at the shoot apical meristem, and an axillary bud differentiates opposite to it (at 180°). The axillary bud consists of an axillary meristem, a few leaf primordia, and a prophyll. The axillary bud remains dormant (due to apical bud dominance); however, outgrowth begins once apical dominance is released. The first leaf derived from the axillary bud emerges from the subtending leaf sheath of the mother stem, and the bud develops as a tiller. Primary tillers refer to those that originate directly from the main stem, while secondary tillers arise from the primary tillers, and tertiary tillers develop from the secondary tillers. Tiller formation involves several genes associated with plant growth and development, hormone signaling, phototropism, and gravitropism, which shape the overall shoot architecture. The genetic basis of the tiller angle is diverse between rice cultivars and ancestral species. In different regions of the world, compact plant phenotype was selected during the historical process of crop domestication that led to the development of rice cultivars with smaller tiller angles than their ancestral wild relatives. TAC3, D2, and TAC1 have been subjected to selection during the domestication of Asian cultivated rice, and in African rice, the prostrate-to-erect transition occurred due to the selection of the prog7 allele (Dong et al., 2016). However, the prog1 allele controls prostrate growth in wild rice. Functional genomic or mutant studies have identified several other genes involved in gravitropic response, including LAZY1. The lazy1 mutant shows a wider tiller angle and a prostrate growth phenotype. Using a manual biocuration approach, we have synthesized gene interaction networks associated with shoot gravitropism. The evidence of each reaction and associated information is provided in reaction summations. (Note: Dicots, such as Arabidopsis, do not have tillers; instead, they have rosette branches and cauline branches, which arise from leaf axils of the inflorescence stem. However, some of the genes involved in shoot gravitropism are conserved among higher plants).
References, PMID: 32913047, 29915152, 27814357, 17900969, 37299125, 24667992, 26265761, 24616269, 10476078, 22570626, 20547591, 24170127, 17412736, 33067639, 17468779, 38589963, 23124325, 34896639, 31002981, 31200078, 18953406, 30927053, 28555145, 26443376, 37621089, 19700562, 25028496, 17908158, 12581309, 31416828, 19258439, 23463009

Steps (the source gives no order; links and order are inferred where one step's product is used by another):

(1) Expression of OsTB1
TEOSINTE BRANCHED1 (OsTB1/TB1), a TCP family transcription factor, is a negative regulator of tillering (lateral branching). It works downstream of strigolactone signaling to inhibit bud outgrowth (Takeda et al., 2003; PMID: 12581309; Ishizaki et al., 2023; PMID: 36737003). OsTB1 is expressed in the axillary bud, as well as the basal part of the shoot apical meristem, vascular tissues in the pith, and the lamina joint. Transgenic rice plants overexpressing OsTB1 show reduced lateral branching. In addition, the rice cultivar carrying a classical morphological marker mutation, fine culm 1 (fc1), contains the loss-of-function mutation of OsTB1 and exhibits enhanced lateral branching ((Takeda et al., 2003; PMID: 12581309).
Outputs: OsTB1
Compartment: nucleoplasm
Follows, from another pathway: Strigolactone signaling
Followed by: step 5, step 2

(2) HOX12/OsGT1 transcription in seedling
Rice grassy tiller1 (OsGT1)/OsHox12 suppress tillering and works in dowstream of strigolactones (SL) signaling . SL hormones inhibit shoot branching and the outgrowth of axillary buds in rice (Jiang et al., 2013; Zhou et al., 2013). OsGT1 transcription is directly activated by the OsTB1 TF and OsTB1 transcription is positively regulated by IDEAL PLANT ARCHITECTURE 1 (IPA1) (Song et al., 2017, and Ishizaki et al., 2023; PMID: 36737003). Thus, IPA1, OsTB1, and OsGT1 work in downstream of SL signaling. OsGT1 is likely to regulate genes such as 9-CIS-EPOXYCAROTENOID DIOXYGENASE 1 (OsNCED1) that encode abscisic acid (ABA) biosynthesis enzymes, which are involved in axillary bud dormancy and hence suppression of axillary bud outgrowth in rice (Ishizaki et al., 2023; PMID: 36737003). The expression of HOX12 also occurs during rice seed germination and coleoptile elongation that is contolled by various transcription factors including OSH1, OSH15, OSH71, SUB1B, OSNAC1, ZFP36, and OsERF25/29/32/66/67/103 (Naithani et al., 2023).
Outputs: HOX12/ OsGT1
Compartment: nucleoplasm
Activators (+): OsTB1
References, PMID: 36737003, 12581309, 37299125
Followed by: step 3

(3) Expression of EUI1
Outputs: CYP714D1/EUI1
Compartment: endoplasmic reticulum membrane
Activators (+): HOX12/ OsGT1 [nucleoplasm]
References, PMID: 26977084
Followed by: step 4

(4) deactivation (epoxydation) of GA4 by EUI1
ELONGATED UPPERMOST INTERNODE1 (EUI1) encodes a cytochrome P450 monooxygenase that deactivates bioactive GA4 and inhibit panicle exsertion from the flag leaf sheath in rice (Gao et al., 2016; PMID: 26977084).
Reaction: GA4 [cytosol] → 16alpha,17-epoxy GA4
Enzyme or catalyst: CYP714D1/EUI1 [endoplasmic reticulum membrane], monooxygenase activity
Where:
  GA4 = gibberellin A4
References, PMID: 26977084

(5) OsMADS57-OsTB1 dimer formation
The OsMADS57 transcription factor plays a crucial role in various aspects of rice plant development and stress responses, including regulating tiller growth, plant height, and responding to environmental stresses such as cold and salinity. An activation-tagged mutant osmads57-1 and OsMADS57-overexpression lines showed increased tillers, whereas OsMADS57 antisense lines had fewer tillers. OsMADS57 binds to the CArG motif [C(A/T)TTAAAAAG] in the promoter of D14 and is shown to directly suppress D14 expression. OsMADS57 interacts with OsTB1 (TEOSINTE BRANCHED1), and this interaction reduces OsMADS57-mediated inhibition of D14 transcription. Thus, OsTB1 indirectly promotes D14 transcription to control (inhibit) the outgrowth of axillary buds in rice (Guo et al., 2013).
Reaction: OsMADS57 + OsTB1 → OsMADS57-OsTB1
Compartment: nucleoplasm
Where:
  OsMADS57-OsTB1 = complex of OsMADS57, OsTB1
References, PMID: 23463009, 20547591

(6) Transcription of DWARF 14 (D14)
Outputs: DWARF14 (D14)
Compartment: nucleoplasm
Inhibited by: OsMADS57
References, PMID: 20547591, 23463009

(7) Expression of DWARF3
DWARF 3 (D3), an F-box component of the SKP–Cullin–F box (SCF) E3 ubiquitin ligase complex, is a suppressor of LAZY1. D3 regulates shoot gravitropism independent of LAZY1. D3 expression is not affected in lazy1 mutant, and the expression of LAZY1 remains unchanged in d3 seedlings. Indeed, D3 and LAZY1 have parallel but opposite functions in regulating shoot gravitropism through an asymmetric auxin distribution (Sang et al., 2014). Strigolactones inhibit auxin biosynthesis and attenuate rice shoot gravitropism primarily by decreasing local indoleacetic acid (IAA) contents. D3 is involved in strigalactone signaling pathways (Zhao et al., 2014). Thus, down-regulation of D3 leads to increased levels of auxins and enhanced negative shoot gravitropism and rescues the spreading phenotype of lazy1 mutant (Sang et al., 2014).
Outputs: DWARF3 (D3)
Compartment: nucleoplasm
References, PMID: 24616269, 25028496
Leads on, in another pathway, to: DWARF3 (D3) [nucleoplasm]->D53/D3 complex [nucleoplasm] (in Strigolactone signaling)

(8) Positive regulation of ABA biosynthesis enzyme NCED1
Rice grassy tiller1 (OsGT1)/OsHox12 suppress tillering and works in dowstream of strigolactones (SL) signaling . SL hormones inhibit shoot branching and the outgrowth of axillary buds in rice (Jiang et al., 2013; Zhou et al., 2013). OsGT1 transcription is directly activated by the OsTB1 TF and OsTB1 transcription is positively regulated by IDEAL PLANT ARCHITECTURE 1 (IPA1) (Song et al., 2017, and Ishizaki et al., 2023; PMID: 36737003). Thus, IPA1, OsTB1, and OsGT1 work in downstream of SL signaling. OsGT1 is likely to regulate genes such as 9-CIS-EPOXYCAROTENOID DIOXYGENASE 1 (OsNCED1) that encode abscisic acid (ABA) biosynthesis enzymes, which are involved in axillary bud dormancy and hence suppression of axillary bud outgrowth in rice (Ishizaki et al., 2023; PMID: 36737003). The expression of HOX12 also occurs during rice seed germination and coleoptile elongation that is contolled by various transcription factors including OSH1, OSH15, OSH71, SUB1B, OSNAC1, ZFP36, and OsERF25/29/32/66/67/103 (Naithani et al., 2023).
Outputs: NCED1
Compartment: plastid
References, PMID: 12581309, 36737003, 37299125

Genes (7): CYP714D1, D14, D3, HOX12, MADS57, NCED1, TB1